Candidate Homo sapiens genes, from OCR of the figure and alias matching: TRAF2, MYD88, SP1, ABCC8

Caption: Regulation of ABCC8 Expression in Hypoxic and Inflammatory Conditions. Hypoxia-induced stabilization of HIF-1α interacts with HIF-1β, initiating ABCC8 transcription via SP1 activation. In parallel, TNF-α engagement with TNFR triggers the NF-κB signaling pathway, enhancing ABCC8 expression. Additionally, TLR4 activation by DAMPs, leading to MyD88 involvement, further influences ABCC8 transcription. These interconnected pathways underscore the complexity of ABCC8 regulation in the cancer microenvironment, driven by hypoxia and inflammation commonly associated with tumor progression. Cartoon in Figure 4 was created with BioRender.com
Paper: Exploring the Role of Surface and Mitochondrial ATP-Sensitive Potassium Channels in Cancer: From Cellular Functions to Therapeutic Potentials. Dong-Oh Moon, et al. Int J Mol Sci. 2024 Feb;25(4). PMC10888650, F4
Pathway figure: ABCC8 Expression in Hypoxic and Inflammatory Conditions
